Visualization of an interaction network formed by longevity related genes regulated by GLP1R
Integrative gene-metabolite network analysis of GLP-1 receptor agonists and related incretin pathways in cardiometabolic health. Zofia Wicik, et al. NPJ Syst Biol Appl. 2025;11(NA). PMC12738799, F7

Genes were sorted by the decreasing number of connections. Figure was produced in Cytoscape software using its native formatting tools and degree sorted circle layout. Process-of-interest nodes associated with nodes boarder colors (1–11) mark pathway/topic membership via colored node sectors: 1 teal/cyan: Aging/Senescence; 2 sky blue: Insulin pathways; 3 lime/light green: AMPK pathways; 4 green: Fenton cycle; 5 pale red: GO cardiac muscle functions; 6 red: GO fibrosis; 7 light orange: GO senescence/aging; 8 orange: Longevity; 9 lavender/light purple: mTOR; 10 purple: Oxidative stress/Hypoxia; 11 pale yellow: failing-heart-impaired mitochondrial functions; the same colors appear in the network to indicate which processes a gene is linked to. Disease arcs (outer ring) show phenotype associations with three labeled wedges-HF (red-heart failure), DM (gray-diabetes mellitus), and MI (blue-myocardial infarction); a colored arc at a position means the gene is connected to that disease context. Tissue expression confidence (inner bars, 0–5) summarizes evidence of expression in Liver, Blood, and Heart on a 0–5 scale, with taller bars indicating stronger evidence

Text mining of the figure suggests these Homo sapiens genes: GLP1R, GCG, REN, NOS3, IRS2, ACE, ADRB2, TCF7L2, GHRL, PCSK1, FOXO1, RAPGEF4, INS-IGF2, KCNJ11, ADCY5, SLC30A8, ABCC8, GHSR, ADCY8, GIP, GIPR, PPARA, CREB1, LEPR, GCGR, PPARGC1A, ADCY6, PPARG, TSHB, LEP, NT5DC1, AKT1, INS, POMC, IRS1, MAPK3, ADIPOQ
